NOL10 (nucleolar protein 10)
Signalling relations curated in SPIKE. Organism: Homo sapiens.

Upstream: MYC activates (+) NOL10 by transcription regulation. MYC putative target genes [Zeller 2006, PMID 17093053]